Class: protein

Members:
1. lymphocyte antigen 75: LY75 (lymphocyte antigen 75)
2. lymphocyte antigen 96: LY96 (lymphocyte antigen 96)

Target family: Lymphocyte antigens